Type: protein
Organism: Homo sapiens

Targets:
1. [this protein] stabilizes BAD (indirect). PMID 21821001
2. [this protein] stabilizes BCL2L1 (indirect). PMID 21821001
3. [this protein] stabilizes MCL1 (indirect). PMID 21821001
4. [this protein] down-regulates Apoptosis (phenotype) (indirect). PMID 21821001
5. [this protein] up-regulates the activity of Av/b3 integrin (complex) by binding. PMID 32745890

Regulator: LGALS3
Identifier: P17931
Protein name: Galectin-3